Possible Homo sapiens genes, matched automatically to the figure's text: AKT2, AKT1, AKT3, SREBF1, FASN, EGFR

Caption: In TKI‐resistant EGFR mutant cells, the Gefitinib‐untargetable palmitoylated EGFR positively impinges on FASN, therefore promoting tumor cell growth via the Akt pathway. Palmitoylation is a process where a 16‐carbon fatty acid palmitate, synthesized by FASN, is covalently attached to proteins. Pharmacological inhibition of FASN by Orlistat inhibits EGFR palmitoylation and restricts tumor cell survival.
Paper: Fatty acid synthase mediates EGFR palmitoylation in EGFR mutated non‐small cell lung cancer. Azhar Ali, et al. EMBO Mol Med. 2018 Mar;10(3):e8313. PMC5840543, F8
Pathway figure: Fatty acid synthase mediates EGFR palmitoylation in EGFR mutated non‐small cell lung cancer
